Pathway figure: Targeting Tryptophan Catabolism in Cancer Immunotherapy Era: Challenges and Perspectives
Paper: Targeting Tryptophan Catabolism in Cancer Immunotherapy Era: Challenges and Perspectives. Florent Peyraud, et al. Front Immunol. 2022;13:807271. PMC8841724, F1
Automatic matches of the figure's words to Homo sapiens gene names (unchecked): TDO2, AHR, IDO1, IDO2

Caption: The tryptophan catabolic pathway in cancer. (A) Provided by dietary intake, the essential amino acid Trp is catabolized into Kyn through three rate-limiting enzymes: TDO in the liver and IDO1/IDO2 in peripheral tissues. In tumor, IDO1 transforms Trp to Kyn by cleaving the 2,3-double bond of the indole ring, producing N-formyl kynurenine (NFK) that becomes rapidly and spontaneously converted into Kyn. The latter catabolite is further converted into downstream active intermediates, including hydroxykynurenine, anthranilic acid, 3-HAA, quinolinic acid and picolinic acid. The end-products of the pathway are NAD+ and others molecules that fuel cellular metabolism. (B) Depletion of Trp in T cells suppresses activity in the mTORC1 signaling pathway and activates GCN2, inducing T cell dysfunction and leading to tumor-associated immunosuppression. Increase Kyn level in the TME leads to AhR in multiple tumor-associated immune cells, promoting immunosuppression functions. 3-HAA, 3-hydroxyanthranililic acid; AhR, aryl hydrocarbon receptor; GCN2, general control over nonderepressible 2; IDO1, indoleamine 2,3-dioxygenase (IDO1); Kyn, kynurenine; NAD+, nicotinamide adenine dinucleotide; mTORC1, mammalian target of rapamycin complex 1; NFK, N-formyl kynurenine; TDO, tryptophan 2,3-dioxygenase; TME, tumor microenvironment; Trp, tryptophan.
